Pathway: glycerophospholipid metabolism
Organism: Thioalkalivibrio sulfidiphilus (strain HL-EbGR7)

Class: Membrane lipid metabolism

Member: Glycerol-3-phosphate dehydrogenase [NAD(P)+], gene gpsA (Tgr7_3281), UniProt B8GR94, EC 1.1.1.94
  dihydroxyacetone phosphate + NADH + H(+) => sn-glycerol 3-phosphate + NAD(+) [RHEA:11092]
  dihydroxyacetone phosphate + NADPH + H(+) => sn-glycerol 3-phosphate + NADP(+) [RHEA:11096]
  Location: Cytoplasm
  Function: Catalyzes the reduction of the glycolytic intermediate dihydroxyacetone phosphate (DHAP) to sn-glycerol 3-phosphate (G3P), the key precursor for phospholipid synthesis.
  Evidence for the pathway: by sequence model
